B4GAT1 (UDP-GlcNAc:betaGal beta-1,3-N-acetylglucosaminyltransferase 1)
Signalling relations curated in SPIKE. Organism: Homo sapiens.

Upstream: MYC inhibits (-) B4GAT1 by transcription regulation. MYC putative target genes [Zeller 2006, PMID 17093053]